1',3'-bis-[1-acyl-sn-glycero-3-phospho]-glycerol + octadecanoyl-CoA = 1'-[1-acyl-2-octadecanoyl-sn-glycero-3-phospho],3'-[1-acyl,2-hydroxy-sn-glycero-3-phospho]-glycerol + CoA
Rhea reaction RHEA:37695

Left side:
- 1',3'-bis-[1-acyl-sn-glycero-3-phospho]-glycerol [2,2'-dilysocardiolipin(2−)]: CHEBI:75137; formula C11H18O15P2R2, charge -2; SMILES *C(=O)OC[C@@H](O)COP(=O)([O-])OCC(O)COP(=O)([O-])OC[C@H](O)COC(*)=O
- octadecanoyl-CoA [stearoyl-CoA(4−)]: CHEBI:57394; formula C39H66N7O17P3S, charge -4; SMILES CCCCCCCCCCCCCCCCCC(=O)SCCNC(=O)CCNC(=O)[C@H](O)C(C)(C)COP(=O)([O-])OP(=O)([O-])OC[C@H]1O[C@@H](n2cnc3c(N)ncnc32)[C@H](O)[C@@H]1OP(=O)([O-])[O-]
Right side:
- 1'-[1-acyl-2-octadecanoyl-sn-glycero-3-phospho],3'-[1-acyl,2-hydroxy-sn-glycero-3-phospho]-glycerol [2-stearoyl-2'-monolysocardiolipin(2−)]: CHEBI:75208; formula C29H52O16P2R2, charge -2; SMILES *C(=O)OC[C@@H](O)COP(=O)([O-])OCC(O)COP(=O)([O-])OC[C@@H](COC(*)=O)OC(=O)CCCCCCCCCCCCCCCCC
- CoA [coenzyme A(4−)]: CHEBI:57287; formula C21H32N7O16P3S, charge -4; SMILES CC(C)(COP(=O)([O-])OP(=O)([O-])OC[C@H]1O[C@@H](n2cnc3c(N)ncnc32)[C@H](O)[C@@H]1OP(=O)([O-])[O-])[C@@H](O)C(=O)NCCC(=O)NCCS
Reaction SMILES (left to right): *C(=O)OC[C@@H](O)COP(=O)([O-])OCC(O)COP(=O)([O-])OC[C@H](O)COC(*)=O.CCCCCCCCCCCCCCCCCC(=O)SCCNC(=O)CCNC(=O)[C@H](O)C(C)(C)COP(=O)([O-])OP(=O)([O-])OC[C@H]1O[C@@H](N2C=NC3=C2N=CN=C3N)[C@H](O)[C@@H]1OP(=O)([O-])[O-]>>*C(=O)OC[C@@H](O)COP(=O)([O-])OCC(O)COP(=O)([O-])OC[C@@H](COC(*)=O)OC(=O)CCCCCCCCCCCCCCCCC.CC(C)(COP(=O)([O-])OP(=O)([O-])OC[C@H]1O[C@@H](N2C=NC3=C2N=CN=C3N)[C@H](O)[C@@H]1OP(=O)([O-])[O-])[C@@H](O)C(=O)NCCC(=O)NCCS
Status: approved, chemically balanced.
Specific form of: 1',3'-bis-[1-acyl-sn-glycero-3-phospho]-glycerol + an acyl-CoA = 1'-[1,2-diacyl-sn-glycero-3-phospho],3'-[1-acyl-sn-glycero-3-phospho]-glycerol + CoA (RHEA:39431)

Enzymes curated in Swiss-Prot (4 proteins, 4 organisms):
- Mus musculus (Mouse): Lclat1, Lysocardiolipin acyltransferase 1 (Q3UN02; physiological direction left-to-right; experimental; PMID:15152008)
- Danio rerio (Zebrafish) (Brachydanio rerio): lclat1, Lysocardiolipin acyltransferase 1 (Q6NYV8; physiological direction left-to-right; by similarity)
- Gallus gallus (Chicken): LCLAT1, Lysocardiolipin acyltransferase 1 (Q5F3X0; physiological direction left-to-right; by similarity)
- Homo sapiens (Human): LCLAT1, Lysocardiolipin acyltransferase 1 (Q6UWP7; physiological direction left-to-right; by similarity)

Literature: PMID:15152008
